Operon: yeiL
Organism: Escherichia coli K-12 MG1655
Source: RegulonDB 14.5
Location: 2255355-2256014, forward strand
Promoter sequences: the transcription start is the capital letter

Genes in order:
1. yeiL (b2163): DNA-binding transcriptional activator YeiL

Transcription units:
- yeiL. Weak evidence.
- yeiL, from promoter yeiLp (sigma38), start -65 from yeiL, sequence aaagaaaattcgaccgggccgatgattgaatcttaacaacagcgtacgtatgctaaatatGagaaatctcatagcggataa; activated by YeiL, IHF, Lrp-L-leucine; repressed by FNR. Unrated evidence, PMID 11101674.
